A compound

Properties
  Formula: C21H36O3
  Exact mass: 336.2664
  Mol weight: 336.51

The compound described above: 2alpha-(Hydroxymethyl)-17-methyl-5alpha-androstane-3beta,17beta-diol
KEGG compound C14977

Cross-references
  PubChem: 17395975
  ChEBI: 79501
  J-GLOBAL: J2.791.427F
